Epoxyeicosatrienoic acids: a double-edged sword in cardiovascular diseases and cancer
Epoxyeicosatrienoic acids: a double-edged sword in cardiovascular diseases and cancer. Dingzhi Wang, et al. J Clin Invest. 2012 Jan 3;122(1):19-22. PMC3248310, Figure 1

AA is a polyunsaturated fatty acid that constitutes the phospholipid domain of most cell membranes. It is liberated from cellular membranes by cPLA2. Free AA can be metabolized through three major pathways: the PTGS/COX pathway, the LOX pathway, and the CYP pathway. In the CYP pathway, AA is converted to EETs and HETEs by CYP epoxygenases and CYP ω-hydroxylases, respectively. The EETs are then further metabolized to less active DHETs by sEH. MSPPOH is a selective inhibitor of CYP epoxygenases, and HET0016 is a selective inhibitor of CYP ω-hydroxylases. AR9281 is a selective inhibitor of sEH and is currently under evaluation in phase II clinical trials as a treatment for patients with hypertension and type 2 diabetes.

Candidate Homo sapiens genes, from OCR of the figure and alias matching: COX5B, COX5A, COX6B2, CYP2C18, COX11, COX15, COX7A1, COX17, KAT5, COX7A2, COX4I1, COX7B2, COX8C, COX10, COX7B, TES, CYP4F3, LOX, COX8A, COX4I2, COX6A1, COX6B1, COX6A2
